MNXR99953: Beta D-Galactose exchange

Reaction: beta-D-galactose [side 1] = beta-D-galactose [side 2]
Mass and charge balanced. Transport between compartments.
Compounds:
- beta-D-galactose (MNXM112; chebi:27667), C6H12O6, charge 0, SMILES OC[C@H]1O[C@@H](O)[C@H](O)[C@@H](O)[C@H]1O

The same reaction in each source database:
- BiGG EX_gal_bD_e (Beta D-Galactose exchange): Beta D-Galactose [model boundary] = Beta D-Galactose [extracellular]
- BiGG GALBDtex (Beta D-galactose transport via diffusion (extracellular to periplasm)): Beta D-Galactose [periplasm] = Beta D-Galactose [extracellular]
- ModelSEED rxn08574 (beta D-galactose transport via diffusion (extracellular to periplasm); GALBDtex; beta D-galactose transport via diffusion): beta D-Galactose [inside] = beta D-Galactose [outside]
- ModelSEED rxn28583 (RXN0-1683.ce.maizeexp.GALACTOSE_GALACTOSE; beta D-galactose transport via diffusion): beta D-Galactose [outside] = beta D-Galactose [inside]
- ModelSEED rxn38742 (TRANS-RXNBWI-115506.cd.maizeexp.GALACTOSE_GALACTOSE; beta D-galactose transport via diffusion): beta D-Galactose [inside] = beta D-Galactose [outside]
